Class: G protein-coupled receptor

Ligands:
1. Endogenous: 5-hydroxytryptamine (agonist, full agonist; pKd 8.9; human; PMID 8534270)
2. Endogenous: 5-hydroxytryptamine (agonist, full agonist; pKi 6.0-8.4; human; PMID 15322733, 8534270, 12954071, 2233697, 8114677, 8663249)
3. Endogenous: 5-hydroxytryptamine (agonist, full agonist; pKi 6.0-6.5; rat; PMID 11040033, 11104741, 9655845)
4. Endogenous: tryptamine (agonist, full agonist; pKi 5.5-7.6; human; PMID 15322733, 2233697, 8114677)
5. Endogenous: tryptamine (agonist, full agonist; pKi 7.1; rat; PMID 8114677)
6. Approved drug: aripiprazole (agonist, partial agonist; pKi 7.7; rat; PMID 12784105)
7. Approved drug: aripiprazole (agonist, partial agonist; pKi 7.5-8.1; human; PMID 12784105, 12629531)
8. Approved drug: bromocriptine (agonist, partial agonist; pKi 7.0; human; PMID 12388666)
9. Approved drug: cabergoline (agonist, full agonist; pKi 8.2; human; PMID 12388666)
10. Approved drug: ergometrine (agonist, full agonist; pKi 8.5; rat; PMID 8114677)
11. Approved drug: ergotamine (agonist, partial agonist; pKi 9.0; human; PMID 15322733)
12. Approved drug: ergotamine (agonist, partial agonist; pKi 8.0; rat; PMID 11104741)
13. Approved drug: lisuride (agonist, partial agonist; pKi 8.6; human; PMID 12388666)
14. Approved drug: lorcaserin (agonist, full agonist, selective; pKi 6.8; human; PMID 18252809)
15. Approved drug: lorcaserin (agonist, full agonist, selective; pEC50 6.8; human; PMID 18252809)
16. Approved drug: methylergonovine (agonist, full agonist; pKi 9.4; human; PMID 15322733)
17. Approved drug: methylergonovine (agonist, full agonist; pKi 7.9; rat; PMID 11104741)
18. Approved drug: methysergide (agonist, partial agonist; pKi 7.8; rat; PMID 11104741)
19. Approved drug: pergolide (agonist, full agonist; pKi 8.1; human; PMID 12388666)
20. Approved drug: pindolol (agonist, full agonist; pKi 5.0; human; PMID 15322733)
21. Approved drug: quetiapine (agonist, full agonist; pKi 7.0; human; PMID 8935801)
22. Approved drug: terguride (agonist, partial agonist; pKi 8.3; human; PMID 12388666)
23. Approved drug: agomelatine (antagonist; pKi 5.4; human; PMID 12750432)
24. Approved drug: amitriptyline (antagonist; pKi 8.4; rat; PMID 8876023)
25. Approved drug: amitriptyline (antagonist; pKi 8.0; rat; PMID 10379421)
26. Approved drug: amoxapine (antagonist; pKi 9.0; rat; PMID 8876023)
27. Approved drug: apomorphine (antagonist; pKi 6.9; human; PMID 12388666)
28. Approved drug: asenapine (antagonist; pKi 10.2; human; PMID 18308814)
29. Approved drug: blonanserin (antagonist; pKi 9.1; human; PMID 15686911)
30. Approved drug: chlorpromazine (antagonist, inverse agonist; pKi 8.1; human; PMID 12629531)
31. Approved drug: chlorpromazine (antagonist, inverse agonist; pKi 8.7; rat; PMID 9655845)
32. Approved drug: clozapine (antagonist, inverse agonist; pKi 7.6-9.0; human; PMID 8935801, 9732398, 15322733, 12629531, 15102927)
33. Approved drug: clozapine (antagonist, inverse agonist; pKi 8.9; rat; PMID 9655845)
34. Approved drug: duloxetine (antagonist; pKi 6.3; human; PMID 11750180)
35. Approved drug: flibanserin (antagonist; pKi 7.3; human; PMID 12177684)
36. Approved drug: fluoxetine (antagonist; pKi 6.5; rat; PMID 11104741)
37. Approved drug: fluphenazine (antagonist; pKi 7.5; human; PMID 12629531)
38. Approved drug: fluspirilene (antagonist; pKi 8.0; human; PMID 8935801)
39. Approved drug: haloperidol (antagonist; pKi 7.4; rat; PMID 9655845)
40. Approved drug: haloperidol (antagonist; pKi 6.7-7.3; human; PMID 8935801, 9732398, 12629531, 15102927, 18308814)
41. Approved drug: ketanserin (antagonist; pKi 8.6-9.0; rat; PMID 11040033, 9655845)
42. Approved drug: ketanserin (antagonist, selective; pKi 8.1-9.7; human; PMID 15322733, 8845011, 12738034)
43. Approved drug: loxapine (antagonist, inverse agonist; pKi 8.1; human; PMID 12629531)
44. Approved drug: lumateperone (antagonist; pKi 9.3; human; PMID 25120104, 24559051)
45. Approved drug: lurasidone (antagonist; pKi 8.7; rat; PMID 20404009)
46. Approved drug: mesoridazine (antagonist; pKi 7.3; human; PMID 15357957)
47. Approved drug: methysergide (antagonist; pKi 8.4; human; PMID 15322733)
48. Approved drug: methysergide (antagonist; pKi 8.4-9.5; rat; PMID 9655845, 15107597)
49. Approved drug: mianserin (antagonist; pKi 7.7-9.6; human; PMID 10611634, 15322733, 15107597)
50. Approved drug: mianserin (antagonist; pKi 8.4-9.0; rat; PMID 9655845, 8876023)
51. Approved drug: mirtazapine (antagonist; pKi 7.2; human; PMID 15771415)
52. Approved drug: molindone (antagonist; pKi 6.5; human; PMID 12629531)
53. Approved drug: nefazodone (antagonist; pKi 8.2; human; PMID 21823597)
54. Approved drug: olanzapine (antagonist; pKi 8.6-8.9; human; PMID 8935801, 12629531, 12176106, 18308814)
55. Approved drug: perospirone (antagonist; pKi 4.7; rat; PMID 1060115)
56. Approved drug: perphenazine (antagonist; pKi 8.2; human; PMID 12629531)
57. Approved drug: pimavanserin (antagonist, inverse agonist, selective; pKi 9.3; human; PMID 15102927, 17519387)
58. Approved drug: pimozide (antagonist; pKi 7.1-7.7; human; PMID 12629531, 12176106)
59. Approved drug: pindolol (antagonist; pKi 5.0; human; PMID 15322733)
60. Approved drug: quetiapine (antagonist; pKi 6.4-7.0; human; PMID 12629531, 12176106)
61. Approved drug: risperidone (antagonist; pKi 8.5; rat; PMID 9655845)
62. Approved drug: risperidone (antagonist, inverse agonist; pKi 9.3-10.0; human; PMID 8935801, 12629531, 12176106)
63. Approved drug: sarpogrelate (antagonist; pKi 8.5; human; PMID 12738034)
64. Approved drug: sertindole (antagonist; pKi 9.2-9.4; human; PMID 8935801, 12629531, 12176106)
65. Approved drug: thioridazine (antagonist; pKi 7.4-8.0; human; PMID 12629531, 12176106)
66. Approved drug: thiothixene (antagonist; pKi 7.3; human; PMID 12629531)
67. Approved drug: trazodone (antagonist; pKi 7.7-8.2; rat; PMID 11104741, 8876023)
68. Approved drug: trazodone (antagonist; pKi 7.4; human; PMID 15322733)
69. Approved drug: trifluoperazine (antagonist; pKi 7.9; human; PMID 12629531)
70. Approved drug: xanomeline (antagonist; pKi 6.9; human; PMID 9884068)
71. Approved drug: ziprasidone (antagonist; pKi 8.8-9.5; human; PMID 8935801, 12629531, 12176106, 18308814)
72. Approved drug: zotepine (antagonist; pKi 8.6; human; PMID 8935801)
73. α-methyl-5-HT (agonist, full agonist; pKi 7.8; human; PMID 15322733)
74. α-methyl-5-HT (agonist, full agonist; pKi 5.9; rat; PMID 11040033)
75. (+)-DOI (agonist, full agonist; pKi 9.0; human; PMID 15322733)
76. (+)-LSD (agonist, full agonist; pKi 9.1; human; PMID 15322733)
77. (R)-DOI (agonist, full agonist; pKi 9.2-9.3; human; PMID 15322733, 9857084)
78. (R)-DOI (agonist, full agonist; pKi 9.2; human; PMID 12954071)
79. (R)-70 [PMID: 36171289] (agonist, partial agonist; pEC50 7.0; human; PMID 36171289)
80. 2C-B (agonist; pKi 9.2; human; PMID 16970404)
81. 5-CT (agonist, full agonist; pKi 6.5; human; PMID 15322733)
82. 5-MeOT (agonist, full agonist; pKi 8.9; human; PMID 8114677)
83. 5-MeOT (agonist, full agonist; pKi 8.1; rat; PMID 8114677)
84. 8-OH-DPAT (agonist, full agonist; pKi 5.6; human; PMID 15322733)
85. N-1-isopropyl-5-MeOT (agonist, full agonist; pKi 6.3; human; PMID 8114677)
86. N-1-isopropyl-5-MeOT (agonist, full agonist; pKi 7.4; rat; PMID 8114677)
87. N-1-isopropyltryptamine (agonist, full agonist; pKi 7.1; rat; PMID 8114677)
88. N-1-isopropyltryptamine (agonist, full agonist; pKi 6.6; human; PMID 8114677)
89. m-chlorophenylpiperazine (agonist, partial agonist; pKi 6.8-7.5; human; PMID 15322733, 8534270, 9933142)
90. m-chlorophenylpiperazine (agonist, partial agonist; pKi 6.4; rat; PMID 11104741)
91. AL-37350A (agonist, full agonist; pKi 8.7; human; PMID 12954071)
92. BRL-15572 (agonist, full agonist; pKi 6.6; human; PMID 9303567)
93. BW723C86 (agonist, full agonist; pKi 7.2; human; PMID 15322733)
94. CGS-12066 (agonist, full agonist; pKi 5.4; human; PMID 15322733)
95. DOI (agonist, full agonist; pKi 7.4-9.2; human; PMID 8534270, 2233697, 9933142)
96. DOI (agonist, full agonist; pKi 7.1; rat; PMID 11040033)
97. DOM (agonist, full agonist; pKi 6.8; rat; PMID 9655845)
98. GR 127935 (agonist, full agonist; pKi 7.8; human; PMID 9303567, 9548813)
99. LP-12 (agonist; pKi 5.8; human; PMID 17649988)
100. LP-44 (agonist; pKi 6.5; human; PMID 17649988)
101. LY344864 (agonist, full agonist; pKi 5.4; human; PMID 9395253)
102. Lysergide (agonist, full agonist; pKi 9.4; human; PMID 8663249)
103. Lysergide (agonist, full agonist; pKi 8.5; rat; PMID 12213075)
104. MK-212 (agonist, full agonist; pKi 6.0; human; PMID 15322733)
105. NBOMe (agonist; pKi 8.7; rat; PMID 35939391)
106. ORG-37684 (agonist, full agonist; pKi 7.5; human; PMID 15322733)
107. Org 12962 (agonist, full agonist; pKi 7.5; human; PMID 15322733)
108. RU 24969 (agonist, full agonist; pKi 6.9; human; PMID 15322733)
109. Ro 60-0175 (agonist, full agonist; pKi 7.4; human; PMID 15322733)
110. S 16924 (agonist, full agonist; pKi 9.0; human; PMID 9732398)
111. SB 216641 (agonist, full agonist; pKi 7.3; human; PMID 9303567)
112. TFMPP (agonist, full agonist; pKi 7.5; human; PMID 15322733)
113. VER-3323 (agonist, full agonist; pKi 6.4; human; PMID 15322733)
114. [125I]DOI (agonist, full agonist; pKd 9.1; rat; PMID 11101361)
115. [3H](+)DOB (agonist, full agonist; pKd 9.1; human; PMID 11562430, 8534270)
116. brolamfetamine (agonist, full agonist; pKi 7.8; rat; PMID 9655845)
117. brolamfetamine (agonist, full agonist; pKi 8.9-9.2; human; PMID 15322733, 9933142)
118. capeserod (agonist, partial agonist; pKi 5.9; human; PMID 12130738)
119. donitriptan (agonist, full agonist; pKi 6.7; human; PMID 10381763)
120. mescaline (agonist; pEC50 5.6; human; PMID 12877591)
121. psilocin (agonist; pEC50 7.6; human; PMID 16061378)
122. quinpirole (agonist, full agonist; pKi 5.0-5.5; human; PMID 12388666, 15322733)
123. quipazine (agonist, full agonist; pKi 6.9; human; PMID 15322733)
124. relenopride (agonist; pKi 6.2; human; PMID 25316608)
125. (+)-butaclamol (antagonist; pKi 8.6; human; PMID 2233697)
126. 9-OH-risperidone (antagonist; pKi 9.0; human; PMID 8935801)
127. AC-90179 (antagonist, inverse agonist; pKi 9.7; human; PMID 15102927)
128. BF-1 (antagonist; pKi 8.6; human; PMID 25666387)
129. EGIS-11150 (antagonist; pKi 8.5; human; PMID 22824189)
130. EGIS-7625 (antagonist; pKi 6.2; human; PMID 15107597)
131. EGIS-7625 (antagonist; pKi 6.5; rat; PMID 15107597)
132. H05 (antagonist; pIC50 7.2; human; PMID 29615471)
133. L-741,626 (antagonist; pKi 6.5; human; PMID 10869410)
134. LY063518 (antagonist; pKi 6.9; human; PMID 8845011)
135. LY108742 (antagonist; pKi 8.4; rat; PMID 8114677)
136. LY215840 (antagonist; pKi 7.9; human; PMID 8114677)
137. LY215840 (antagonist; pKi 8.5; rat; PMID 8114677)
138. LY314228 (antagonist; pKi 7.2; human; PMID 8845011)
139. LY320954 (antagonist; pKi 7.0; human; PMID 8845011)
140. LY53857 (antagonist; pKi 7.6; human; PMID 8114677)
141. LY53857 (antagonist; pKi 8.5; rat; PMID 8114677)
142. LY86057 (antagonist; pKi 7.8; rat; PMID 8114677)
143. LY86057 (antagonist; pKi 9.2; human; PMID 8114677)
144. MPDT (antagonist; pKi 6.3; rat; PMID 10715164)
145. MT-1207 (antagonist; pIC50 9.5; human; PMID 38968440)
146. MT-1207 (antagonist; pKi 10.1; human; PMID 38968440)
147. RS-102221 (antagonist; pKi 6.8; rat; PMID 9225287)
148. RS-102221 (antagonist; pKi 5.5-6.0; human; PMID 15322733, 9225287)
149. RS-127445 (antagonist; pKi 6.0; human; PMID 15322733)
150. S33084 (antagonist; pKi 6.0; human; PMID 10869410)
151. SB 206553 (antagonist; pKi 5.6-5.8; human; PMID 15322733, 8821530)
152. SB 215505 (antagonist; pKi 6.8; human; PMID 10188965)
153. SB 221284 (antagonist; pKi 6.3; human; PMID 15322733)
154. SB 224289 (antagonist; pKi 5.3; human; PMID 15322733)
155. SB 228357 (antagonist; pKi 6.9-7.0; human; PMID 10188965, 10737744)
156. SB 242084 (antagonist; pKi 6.1-6.8; human; PMID 15322733, 9225286)
157. SB 243213 (antagonist; pKi 6.8; human; PMID 10737744)
158. SDZ SER-082 (antagonist; pKi 6.3; human; PMID 15322733)
159. [11C]GSK215083 (antagonist; pKi 9.1; human; PMID 22223878)
160. [11C]volinanserin (antagonist; human; PMID 11044889)
161. [18F]altanserin (antagonist; human; PMID 9027929)
162. [3H]N-methylspiperone (antagonist; pKd 9.1; rat; PMID 11040033)
163. [3H]fananserin (antagonist; pKd 9.9; rat; PMID 8472747)
164. [3H]ketanserin (antagonist; pKd 8.8; rat; PMID 11040033)
165. [3H]ketanserin (antagonist; pKd 8.6-9.7; human; PMID 15322733, 12738034)
166. amesergide (antagonist; pKi 8.0; human; PMID 8114677)
167. amesergide (antagonist; pKi 8.5; rat; PMID 8114677)
168. bufotenine (antagonist; pKi 6.8; human; PMID 8663249)
169. compound 3b [PMID:28943244] (antagonist, selective; pKi 10.6; human; PMID 28943244)
170. cyamemazine (antagonist; pKi 8.8; human; PMID 12527336)
171. glemanserin (antagonist; pKi 7.6; human; PMID 15322733)
172. mesulergine (antagonist; pKi 8.6; rat; PMID 8114677)
173. mesulergine (antagonist; pKi 7.0-7.5; human; PMID 15322733, 8534270)
174. metergoline (antagonist; pKi 8.6; human; PMID 15322733)
175. methiothepin (antagonist; pKi 8.5; human; PMID 15322733)
176. norfluoxetine (antagonist; pKi 6.2; rat; PMID 11104741)
177. pipamperone (antagonist; pKi 8.3; human; PMID 8935801)
178. ritanserin (antagonist; pKi 9.2; rat; PMID 11040033, 10188965)
179. ritanserin (antagonist; pKi 8.3; human; PMID 15322733)
180. ritanserin (antagonist; pKi 9.4; human; PMID 10188965)
181. roxindole (antagonist; pKi 8.2; human; PMID 12388666)
182. sergolexole (antagonist; pKi 7.7; human; PMID 8114677)
183. sergolexole (antagonist; pKi 8.4; rat; PMID 8114677)
184. spiperone (antagonist; pKi 7.8-9.4; human; PMID 15322733, 8534270, 2233697)
185. spiperone (antagonist; pKi 9.0-9.2; rat; PMID 11040033, 9655845)
186. spiramide (antagonist; pKi 7.6; human; PMID 15322733)
187. volinanserin (antagonist; pIC50 6.5-9.3; human; PMID 15322733, 11562430, 10188965)

Target: 5-HT2A receptor
Family: 5-Hydroxytryptamine receptors
Genes: human HTR2A; mouse Htr2a; rat Htr2a